Organism: Homo sapiens
Source: TCDB, family

Members (6):
- HMGCR, NPC1, NPC1L1, NPC2, PTCH1, PTCH2

Category: Resistance-Nodulation-Cell Division (RND)